Pathway: malonyl-CoA biosynthesis
Organism: Ralstonia nicotianae (strain ATCC BAA-1114 / GMI1000) (Ralstonia solanacearum)

Class: Lipid metabolism

Sub-pathway: malonyl-CoA from acetyl-CoA
Step 1 of 1: Acetyl-coenzyme A carboxylase carboxyl transferase subunit alpha, gene accA (RSc1169), UniProt Q8Y075, EC 2.1.3.15
  N(6)-carboxybiotinyl-L-lysyl-[protein] + acetyl-CoA = N(6)-biotinyl-L-lysyl-[protein] + malonyl-CoA [RHEA:54728]
  Location: Cytoplasm
  Function: Component of the acetyl coenzyme A carboxylase (ACC) complex. First, biotin carboxylase catalyzes the carboxylation of biotin on its carrier protein (BCCP) and then the CO(2) group is transferred by the carboxyltransferase to acetyl-CoA to form malonyl-CoA.
  Evidence for the pathway: by sequence model
